Left side:
- [sulfur-carrier protein]-C-terminal Gly-Gly: GENERIC:19904; reactive part C-terminal Gly-Gly residue (CHEBI:90778)
- hydrogen sulfide [hydrosulfide]: CHEBI:29919; formula HS, charge -1; SMILES [SH-]
- ATP [ATP(4−)]: CHEBI:30616; formula C10H12N5O13P3, charge -4; SMILES Nc1ncnc2c1ncn2[C@@H]1O[C@H](COP(=O)([O-])OP(=O)([O-])OP(=O)([O-])[O-])[C@@H](O)[C@H]1O
Right side:
- [sulfur-carrier protein]-C-terminal-Gly-aminoethanethioate: GENERIC:19906; reactive part C-terminal N-glycylaminoethanethioate residue (CHEBI:232372)
- AMP [adenosine 5'-monophosphate(2−)]: CHEBI:456215; formula C10H12N5O7P, charge -2; SMILES Nc1ncnc2c1ncn2[C@@H]1O[C@H](COP(=O)([O-])[O-])[C@@H](O)[C@H]1O
- diphosphate [diphosphate(3−)]: CHEBI:33019; formula HO7P2, charge -3; SMILES O=P([O-])([O-])OP(=O)([O-])O
Reaction SMILES (left to right): *NCC(=O)NCC(=O)[O-].[H][S-].NC1=NC=NC2=C1N=CN2[C@@H]1O[C@H](COP(=O)([O-])OP(=O)([O-])OP(=O)([O-])[O-])[C@@H](O)[C@H]1O>>*NCC(=O)NCC(=O)[S-].NC1=NC=NC2=C1N=CN2[C@@H]1O[C@H](COP(=O)([O-])[O-])[C@@H](O)[C@H]1O.O=P([O-])([O-])OP(=O)([O-])O
Status: approved, chemically balanced.

Literature: PMID:39311576

These participants make up RHEA:82539: [sulfur-carrier protein]-C-terminal Gly-Gly + hydrogen sulfide + ATP = [sulfur-carrier protein]-C-terminal-Gly-aminoethanethioate + AMP + diphosphate
